N-acetyl-L-gamma-glutamyl-phosphate (cpd16822) in ModelSEED biochemistry

Formed in:
- ATP + H+ + N-Acetyl-L-glutamate <=> ADP + N-acetyl-L-gamma-glutamyl-phosphate (rxn12856)
Consumed in:
- NADPH + N-acetyl-L-gamma-glutamyl-phosphate <=> NADP + Phosphate + 2-Acetamido-5-oxopentanoate (rxn12857)